The Prodigiosin (Prodigiosin) Chloride/Bicarbonate Exchanger Family (TC 2.B.20)
============================================================

Transporter Classification Database family. Class 2: Electrochemical Potential-driven Transporters; subclass 2.B: Nonribosomally synthesized porters.

Gale 2011 discusses three classes of synthetic compounds that were modified to bind and transport anions across lipid bilayer membranes. All of these compounds were originally designed as anion receptors that form stable complexes with anions but were then further developed as transporters (de Jong et al. 2023). By studying structurally simple systems and varying their properties to change the degree of preorganization, the affinity for anions, or the lipophilicity, they have rationalized why particular anion transport mechanisms (cotransport or antiport) occur in particular cases. For example, the chloride transport properties of receptors based on the closely related structures of isophthalamide and pyridine-2,6-dicarboxamide: the central ring in each case was augmented with pendant methylimidazole groups designed to cotransport H+ and Cl-. The more preorganized pyridine-based receptor was the more efficient transporter, a finding replicated with a series of isophthalamides in which one contained hydroxyl groups designed to preorganize the receptor. This latter class of compound, together with the natural product prodigiosin, can transport bicarbonate (as part of a chloride/bicarbonate antiport process) across lipid bilayer membranes. Prodigiosin can catalyze H+/Cl symport, or when protonated, it can catalyze anion:anion exchange (i.e., Cl-, NO3-, HCO3-) which occurs most effectively at low pH so the carrier is more protonated (de Jong et al. 2023). An example of such a carrier is obatoclax, a member of the prodigiosin family (one of the prodigiosenes), reached phase III clinical trials for cancer treatment (de Jong et al. 2023).

Gale 2011 also studied the membrane transport properties of calix[4]pyrroles. Although the parent meso-octamethylcalix[4]pyrrole functions solely as a Cs+/Cl- cotransporter, other compounds with increased anion affinities can function through an antiport process. One example is octafluoro-meso-octamethylcalix[4]pyrrole; with its electron-withdrawing substituents, it can operate by chloride/bicarbonate antiport. Moreover, calix[4]pyrroles with additional hydrogen bond donors can catalyze chloride/nitrate antiport. Thus, increasing the affinity of the receptor allows the compound to transport an anion in the absence of a cation. Simple thioureas are highly potent chloride/bicarbonate antiport agents that function at low concentrations, although the urea analogues are inactive. The higher hydrophobicities and lower polar surface areas of the thiourea compounds compared to their urea analogues provide clues to the high potency of these compounds.

Anionophores, small molecules capable of facilitating the transmembrane transport of anions have been made, based on the structure of prodigiosin (Hernando et al. 2018). These include four anionophores, 1a-d, all including a 1,2,3-triazole group. These compounds are efficient anion exchangers in model phospholipid liposomes. The changes in the hydrogen bond cleft modified the anion transport selectivity exhibited by these compounds compared to prodigiosin and suppressed the characteristic high toxicity of the natural product. Chloride efflux and iodide influx in living cells was demonstrated. They permeabilize cellular membranes to halides with efficiencies close to the natural anion channel CFTR at doses that do not compromise viability. pH gradients stimulated activities as for the airway epithelia of Cystic Fibrosis patients (Hernando et al. 2018).

Synthetic anion transporters that facilitate transmembrane H+/Cl- symport have anti-cancer potential due to their ability to neutralize pH gradients and inhibit autophagy. Compared to prodigiosin, synthetic anion transporters usually have low-to-modest H+/Cl- symport activities. A chloride-selective tetraurea macrocycle has a record-high H+/Cl- symport activity similar to that of prodigiosin and demonstrates voltage-switchable transport properties that are linked to the lack of uniport activity (Wu et al. 2019). By studying anion binding affinities and transport mechanisms of four other anion transporters, Wu et al. 2019 also showed that the lack of uniport and the voltage-dependent H+/Cl- symport originate from strong binding to lipid phosphate headgroup that hampers the diffusion of the free transporters through the membranes, leading to an unusual symport mechanism that involves only charged species.